violacein synthase
Rhea reaction RHEA:49728

Enzyme classification: EC 1.14.13.224, violacein synthase
Equation: protoviolaceinate + NADPH + 2 O2 + 2 H(+) = violacein + CO2 + NADP(+) + 2 H2O
Left side:
- protoviolaceinate: CHEBI:90898; formula C21H14N3O3, charge -1; SMILES O=C([O-])c1[nH]c(-c2c[nH]c3ccc(O)cc23)cc1-c1c[nH]c2ccccc12
- NADPH [NADPH(4−)]: CHEBI:57783; formula C21H26N7O17P3, charge -4; SMILES NC(=O)C1=CN([C@@H]2O[C@H](COP(=O)([O-])OP(=O)([O-])OC[C@H]3O[C@@H](n4cnc5c(N)ncnc54)[C@H](OP(=O)([O-])[O-])[C@@H]3O)[C@@H](O)[C@H]2O)C=CC1
- 2 x O2 [dioxygen]: CHEBI:15379; formula O2, charge 0; SMILES O=O
- 2 x H(+) [hydron]: CHEBI:15378; formula H, charge 1; SMILES [H+]
Right side:
- violacein: CHEBI:131914; formula C20H13N3O3, charge 0; SMILES O=C1NC(c2c[nH]c3ccc(O)cc23)=C/C1=C1\C(=O)Nc2ccccc21
- CO2 [carbon dioxide]: CHEBI:16526; formula CO2, charge 0; SMILES O=C=O
- NADP(+) [NADP(3−)]: CHEBI:58349; formula C21H25N7O17P3, charge -3; SMILES NC(=O)c1ccc[n+]([C@@H]2O[C@H](COP(=O)([O-])OP(=O)([O-])OC[C@H]3O[C@@H](n4cnc5c(N)ncnc54)[C@H](OP(=O)([O-])[O-])[C@@H]3O)[C@@H](O)[C@H]2O)c1
- 2 x H2O [water]: CHEBI:15377; formula H2O, charge 0; SMILES O
Reaction SMILES (left to right): O=C([O-])C1=C(C2=CNC3=C2C=CC=C3)C=C(C2=CNC3=C2C=C(O)C=C3)N1.NC(=O)C1=CN([C@@H]2O[C@H](COP(=O)([O-])OP(=O)([O-])OC[C@H]3O[C@@H](N4C=NC5=C4N=CN=C5N)[C@H](OP(=O)([O-])[O-])[C@@H]3O)[C@@H](O)[C@H]2O)C=CC1.O=O.O=O.[H+].[H+]>>O=C1NC(C2=CNC3=CC=C(O)C=C32)=C/C1=C1\C(=O)NC2=CC=CC=C21.O=C=O.NC(=O)C1=CC=C[N+]([C@@H]2O[C@H](COP(=O)([O-])OP(=O)([O-])OC[C@H]3O[C@@H](N4C=NC5=C4N=CN=C5N)[C@H](OP(=O)([O-])[O-])[C@@H]3O)[C@@H](O)[C@H]2O)=C1.[H]O[H].[H]O[H]
Status: approved, chemically balanced.
Comment: Multi-step reaction: RHEA:49120 and RHEA:49732.

Literature: PMID:21779844, PMID:17176066, PMID:17925955
